Mllt6 (MGI:MGI:1935145)
Organism: Mus musculus
Type: Gene Ontology causal activity model

Annotated activities:
- Mllt6 acts causally upstream of or within renal potassium excretion [mutant phenotype: PMID 21546577]
- Mllt6 acts causally upstream of or within renal system process [mutant phenotype: PMID 21546577]
- Mllt6 acts causally upstream of or within negative regulation of urine volume [mutant phenotype: PMID 21546577]
- Mllt6 acts causally upstream of or within renal sodium excretion [mutant phenotype: PMID 21546577]
- Mllt6 acts causally upstream of or within positive regulation of sodium ion transport [mutant phenotype: PMID 21546577]
- Mllt6 acts causally upstream of or within renal water absorption [mutant phenotype: PMID 21546577]
- Mllt6 acts causally upstream of or within chromatin organization [mutant phenotype: PMID 21546577]
- Mllt6 acts causally upstream of or within positive regulation of transcription by RNA polymerase II (input Scnn1a; input Scnn1b; input Scnn1g) [mutant phenotype: PMID 21546577]